A compound

Properties:
* Formula: C10H10NO3R

This compound is N-Acyl-L-phenylalanine.
KEGG compound C23153

Comment:
* Generic compound in reaction hierarchy

Cross-references:
* PubChem: 528799003
